recombination protein RecR (recR, PA1534)

Organism: Pseudomonas aeruginosa PAO1
Location: Cytoplasmic
General function: DNA repair, DNA recombination, DNA synthesis involved in DNA repair, response to UV
Specific function: DNA binding